6 beta-hydroxytestosterone
Oryctolagus cuniculus, Comparative Toxicogenomics Database, MeSH C025591

Effects on cell and tissue processes:
- [Cyclosporine results in decreased androgen metabolic process] which results in decreased chemical synthesis of 6 beta-hydroxytestosterone, in Lacrimal Apparatus (PMID 16303967)
- [Dexamethasone results in increased androgen metabolic process] which results in increased chemical synthesis of 6 beta-hydroxytestosterone, in Lacrimal Apparatus (PMID 16303967)
- [Ketoconazole results in decreased androgen metabolic process] which results in decreased chemical synthesis of 6 beta-hydroxytestosterone, in Lacrimal Apparatus (PMID 16303967)
- [Tretinoin results in decreased androgen metabolic process] which results in decreased chemical synthesis of 6 beta-hydroxytestosterone, in Lacrimal Apparatus (PMID 16303967)
